Organism: Shewanella amazonensis (strain ATCC BAA-1098 / SB2B)

Sub-pathway: deamido-NAD(+) from nicotinate D-ribonucleotide
Step 1 of 1: Probable nicotinate-nucleotide adenylyltransferase, gene nadD (Sama_2585), UniProt A1S8T1, EC 2.7.7.18
  nicotinate beta-D-ribonucleotide + ATP + H(+) = deamido-NAD(+) + diphosphate [RHEA:22860]
  Function: Catalyzes the reversible adenylation of nicotinate mononucleotide (NaMN) to nicotinic acid adenine dinucleotide (NaAD).
  Evidence for the pathway: by sequence model

Sub-pathway: NAD(+) from deamido-NAD(+) (ammonia route)
Step 1 of 1: NH(3)-dependent NAD(+) synthetase, gene nadE (Sama_1552), UniProt A1S5V3, EC 6.3.1.5
  deamido-NAD(+) + NH4(+) + ATP = AMP + diphosphate + NAD(+) + H(+) [RHEA:21188]
  Evidence for the pathway: by sequence model

Pathway: NAD(+) biosynthesis (cofactor biosynthesis) in Shewanella amazonensis (strain ATCC BAA-1098 / SB2B).
